Organism: Homo sapiens
Source: CORUM
Cell line: HeLa nuclear extract
Purification: pull down
Reference: PMID 16223718

Subunits (4):
- BCAS2 (BCAS2 pre-mRNA processing factor): Pre-mRNA-splicing factor SPF27
- PRPF19 (pre-mRNA processing factor 19): Pre-mRNA-processing factor 19
- PLRG1 (pleiotropic regulator 1): Pleiotropic regulator 1
- CDC5L (cell division cycle 5 like): Cell division cycle 5-like protein

Complex: PSO4 complex
Functions: nucleus; mRNA processing
